Threonine aldolase (Probable low-specificity L-threonine aldolase 1, THA1, UniProt Q8RXU4)

Organism: Arabidopsis thaliana
EC: 4.1.2.48

Function
Threonine aldolase involved in threonine degradation to glycine. May play a role in the removal of L-allo-threonine.

Reactions catalysed
L-Threonine => Acetaldehyde + Glycine